EC 2.7.8.11, CDP-diacylglycerol---inositol 3-phosphatidyltransferase (SABIO-RK enzyme)
Other names: CDP-diacylglycerol:myo-inositol 3-phosphatidyltransferase; CDP-diglyceride-inositol phosphatidyltransferase; phosphatidylinositol synthase; CDP-diacylglycerol-inositol phosphatidyltransferase; CDP-diglyceride:inositol transferase; cytidine 5'-diphospho-1,2-diacyl-sn-glycerol:myo-inositol 3-phosphatidyltransferase; CDP-DG:inositol transferase; cytidine diphosphodiglyceride-inositol phosphatidyltransferase; CDP-diacylglycerol:myo-inositol-3-phosphatidyltransferase; CDP-diglyceride-inositol transferase; cytidine diphosphoglyceride-inositol phosphatidyltransferase; cytidine diphosphoglyceride-inositol transferase
Class: Transferases > Transferring phosphorous-containing groups > Transferases for other substituted phosphate groups

Reactions measured:
- CDP-1,2-diacylglycerol + myo-Inositol <-> CMP + 1-Phosphatidyl-D-myo-inositol
- myo-Inositol + 1-Phosphatidyl-D-myo-inositol <-> myo-Inositol + 1-Phosphatidyl-D-myo-inositol